One subsystem of iCBG21FR (BioModels MODEL2102050001), a genome-scale metabolic model of Corynebacterium glutamicum ATCC 13032: 8 reactions and 12 genes.

- D-Glucose 6-phosphate → 1D-myo-Inositol 1-phosphate in the cytosol. Myo Inositol 1 phosphate synthase (EC 5.5.1.4), encoded by lcl_NC_006958_1_prot_WP_003855107_1_2865.
- 1D-myo-Inositol 1-phosphate + H2O → Myo-Inositol + Phosphate in the cytosol. Myo-inositol 1-phosphatase (EC 3.1.3.25), encoded by lcl_NC_006958_1_prot_WP_003861968_1_1987 or lcl_NC_006958_1_prot_WP_011014746_1_1808 or lcl_NC_006958_1_prot_WP_011265625_1_777.
- Myo-Inositol + NADP+ ⇌ 2-Inosose + H+ + NADPH in the cytosol. Ketoinositol reductase, encoded by lcl_NC_006958_1_prot_WP_003855225_1_2925.
- 2-Inosose + ATP → Malonate semialdehyde + 2 H+ + Dihydroxyacetone phosphate + ADP in the cytosol. Inositol catabolic reactions  lumped, encoded by lcl_NC_006958_1_prot_WP_003857138_1_157 and lcl_NC_006958_1_prot_WP_003862468_1_160 and lcl_NC_006958_1_prot_WP_011013434_1_161.
- Dihydroxyacetone phosphate ⇌ Glyceraldehyde 3-phosphate in the cytosol. Triose-phosphate isomerase (EC 5.3.1.1), encoded by lcl_NC_006958_1_prot_WP_011014466_1_1541.
- NAD+ + Malonate semialdehyde + CoA → NADH + CO2 + Acetyl-CoA in the cytosol. Methylmalonate-semialdehyde dehydrogenase (malonic semialdehyde) (EC 1.2.1.27, 1.2.1.-, 1.2.1.18), encoded by lcl_NC_006958_1_prot_WP_011013433_1_159.
- Myo-Inositol + NAD+ → NADH + 2-Inosose + H+ in the cytosol. Inositol 2-dehydrogenase (EC 1.1.1.18), encoded by lcl_NC_006958_1_prot_WP_003855225_1_2925 or lcl_NC_006958_1_prot_WP_011013436_1_163 or lcl_NC_006958_1_prot_WP_011013443_1_170.
- CoA + NAD+ + Propanal ⇌ NADH + Propanoyl-CoA + H+ in the cytosol. Methylmalonate-semialdehyde dehydrogenase (propanol) (EC 1.2.1.87), encoded by lcl_NC_006958_1_prot_WP_011013433_1_159.

Subsystem: G cgb00562